Text mining of the figure suggests these Homo sapiens genes: IL6, NFKB2, RELA, NFKB1, REL, TNF, CXCL8, RELB

Caption: Immune activation, induced by mutant huntingtin, occurs both peripherally and centrally in HD. A cell-autonomous effect of the mutant protein may be responsible for the innate immune response. The NF-κB signaling pathway that triggers IL-6 release is known to be up-regulated by mutant huntingtin (reference ), and microglia-derived toxicity can influence disease progression (references and ). We find that the innate immune response detectable in plasma very early in the disease is strongly linked to disease progression and recapitulated in HD striatum, that human monocytes express mutant huntingtin, and that monocytes, macrophages, and microglia overexpress IL-6 when stimulated. Early innate immune activation could be a target in the development of disease-modifying therapies.
Paper: A novel pathogenic pathway of immune activation detectable before clinical onset in Huntington's disease. Maria Björkqvist, et al. J Exp Med. 2008 Aug 4;205(8):1869-1877. PMC2525598, F10
Pathway figure: Immune activation, induced by mutant huntingtin, occurs both peripherally and centrally in HD
